Organism: Saccharomyces cerevisiae S288C
Location: Membrane; Multi-pass membrane protein
General function: Involved in transmembrane transporter activity
Specific function: Probable glucose transporter

## Metabolites
D-Glucose; D-Fructose; hydron; D-Mannose

## Gene Ontology
Component: membrane part; intrinsic to membrane; integral to membrane; cell part; membrane
Function: transporter activity; transmembrane transporter activity; substrate-specific transmembrane transporter activity
Process: transmembrane transport; establishment of localization; transport

## References
PMID 7725802, PMID 8641269, PMID 14562106, PMID 16847258

Protein: Hexose transporter HXT8 (HXT8, YJL214W, UniProt P40886)